(S)-lactoyl-CoA + L-lysyl-[protein] = N(6)-[(S)-lactoyl]-L-lysyl-[protein] + CoA + H(+)
Rhea reaction RHEA:61996

Left side:
- (S)-lactoyl-CoA [(S)-lactoyl-CoA(4−)]: CHEBI:231528; formula C24H36N7O18P3S, charge -4; SMILES C[C@H](O)C(=O)SCCNC(=O)CCNC(=O)[C@H](O)C(C)(C)COP(=O)([O-])OP(=O)([O-])OC[C@H]1O[C@@H](n2cnc3c(N)ncnc32)[C@H](O)[C@@H]1OP(=O)([O-])[O-]
- L-lysyl-[protein]: GENERIC:9752; reactive part L-lysine residue (CHEBI:29969)
Right side:
- N(6)-[(S)-lactoyl]-L-lysyl-[protein]: GENERIC:19466; reactive part N(6)-[(S)-lactoyl]-L-lysine residue (CHEBI:231527)
- CoA [coenzyme A(4−)]: CHEBI:57287; formula C21H32N7O16P3S, charge -4; SMILES CC(C)(COP(=O)([O-])OP(=O)([O-])OC[C@H]1O[C@@H](n2cnc3c(N)ncnc32)[C@H](O)[C@@H]1OP(=O)([O-])[O-])[C@@H](O)C(=O)NCCC(=O)NCCS
- H(+) [hydron]: CHEBI:15378; formula H, charge 1; SMILES [H+]
Reaction SMILES (left to right): C[C@H](O)C(=O)SCCNC(=O)CCNC(=O)[C@H](O)C(C)(C)COP(=O)([O-])OP(=O)([O-])OC[C@H]1O[C@@H](N2C=NC3=C2N=CN=C3N)[C@H](O)[C@@H]1OP(=O)([O-])[O-].*N[C@@H](CCCC[NH3+])C(*)=O>>*N[C@@H](CCCCNC(=O)[C@H](C)O)C(*)=O.CC(C)(COP(=O)([O-])OP(=O)([O-])OC[C@H]1O[C@@H](N2C=NC3=C2N=CN=C3N)[C@H](O)[C@@H]1OP(=O)([O-])[O-])[C@@H](O)C(=O)NCCC(=O)NCCS.[H+]
Status: approved, chemically balanced.
Gene Ontology function: GO:0120300 peptide lactyltransferase (CoA-dependent) activity
Cross-references: EcoCyc RXN-25385; MetaCyc RXN-25385

Enzymes curated in Swiss-Prot (12 proteins, 5 organisms):
- Escherichia coli (strain K12): yiaC, Peptidyl-lysine N-acetyltransferase YiaC (P37664; physiological direction left-to-right; experimental; PMID:36333310)
- Homo sapiens (Human): EP300, Histone acetyltransferase p300 (Q09472; physiological direction left-to-right; experimental; PMID:31645732); CREBBP, Histone lysine acetyltransferase CREBBP (Q92793; physiological direction left-to-right; experimental; PMID:38128537); KAT2A, Histone acetyltransferase KAT2A (Q92830; physiological direction left-to-right; experimental; PMID:39561764); KAT5, Histone acetyltransferase KAT5 (Q92993; physiological direction left-to-right; experimental; PMID:38961290)
- Mus musculus (Mouse): Ep300, Histone acetyltransferase p300 (B2RWS6; physiological direction left-to-right; by similarity); Crebbp, Histone lysine acetyltransferase CREBBP (P45481; physiological direction left-to-right; by similarity); Kat5, Histone acetyltransferase KAT5 (Q8CHK4; physiological direction left-to-right; by similarity); Kat2a, Histone acetyltransferase KAT2A (Q9JHD2; physiological direction left-to-right; by similarity)
- Pongo abelii (Sumatran orangutan) (Pongo pygmaeus abelii): KAT5, Histone acetyltransferase KAT5 (Q5RBG4; physiological direction left-to-right; by similarity)
- Rattus norvegicus (Rat): Crebbp, Histone lysine acetyltransferase CREBBP (Q6JHU9; physiological direction left-to-right; by similarity); Kat5, Histone acetyltransferase KAT5 (Q99MK2; physiological direction left-to-right; by similarity)

Literature: PMID:31645732, PMID:36333310, PMID:39561764
